MNXR167400: acyl-[acyl-carrier-protein] 4-desaturase

Reaction: 2 oxidized [2Fe-2S]-[ferredoxin] (MNXM1089881) + (4Z)-hexadecenoyl-[ACP] (MNXM1090318) + 2 H2O (WATER) = 2 reduced [2Fe-2S]-[ferredoxin] (MNXM1089882) + hexadecanoyl-[ACP] (MNXM1091262) + O2 (MNXM735438)
Not balanced or not checked.
EC numbers: 1.14.19.11 (acyl-[acyl-carrier-protein] 4-desaturase)

The same reaction in each source database:
- Rhea 38043: hexadecanoyl-[ACP] + 2 reduced [2Fe-2S]-[ferredoxin] + O2 + 2 H(+) = (4Z)-hexadecenoyl-[ACP] + 2 oxidized [2Fe-2S]-[ferredoxin] + 2 H2O
